Organism: Dictyostelium discoideum (Social amoeba)

Sub-pathway: N-formimidoyl-L-glutamate from L-histidine
Step 1 of 3: hal-like protein DDB_G0273787/DDB_G0273081, gene DDB_G0273787, UniProt Q556V9, EC 4.3.1.3
  L-histidine = trans-urocanate + NH4(+) [RHEA:21232]
  Location: Cytoplasm
Step 1 of 3: Probable histidine ammonia-lyase, gene hal, UniProt Q54JI7, EC 4.3.1.3
  L-histidine = trans-urocanate + NH4(+) [RHEA:21232]
  Location: Cytoplasm
Step 2 of 3: Uurocanate hydratase, gene uroc1, UniProt Q86AX3, EC 4.2.1.49
  4-imidazolone-5-propanoate = trans-urocanate + H2O [RHEA:13101]
  Cofactors: NAD(+)
  Function: Catalyzes the conversion of trans-urocanate to 4-imidazolone-5-propionate, the second step in histidine catabolism.
  Evidence for the pathway: by similarity
Step 3 of 3: Probable imidazolonepropionase, gene amdhd1, UniProt Q55CY3, EC 3.5.2.7
  4-imidazolone-5-propanoate + H2O = N-formimidoyl-L-glutamate [RHEA:23660]
  Cofactors: Zn(2+), Fe(3+)

Sub-pathway: L-glutamate from N-formimidoyl-L-glutamate (transferase route)
Step 1 of 1: Formimidoyltransferase-cyclodeaminase, gene ftcd, UniProt Q54JL3, EC 2.1.2.5, 4.3.1.4
  N-formimidoyl-L-glutamate + (6S)-5,6,7,8-tetrahydrofolate => 5-formimidoyltetrahydrofolate + L-glutamate [RHEA:15097]
  5-formimidoyltetrahydrofolate + 2 H(+) => (6R)-5,10-methenyltetrahydrofolate + NH4(+) [RHEA:22736]
  Location: Cytoplasm, cytosol. Golgi apparatus. Cytoplasm, cytoskeleton, microtubule organizing center, centrosome, centriole
  Evidence for the pathway: by similarity

Pathway: L-histidine degradation into L-glutamate (amino-acid degradation) in Dictyostelium discoideum (Social amoeba).
